grayanotoxin I
Rattus norvegicus, Comparative Toxicogenomics Database, MeSH C001311

Effects on cell and tissue processes:
- [[Selenium deficiency co-treated with T-2 Toxin] affects hydrocarbon metabolic process] which results in decreased abundance of grayanotoxin I, in Heart (PMID 38796086)
